Cyclin A/B1/B2 associated events during G2/M transition (part 1 of 2)

Organism: Homo sapiens
Source: Reactome R-HSA-69273

Cell cycle progression is regulated by activation of cyclin-dependent protein kinases at G1/S, S/G2, and G2/M transitions (reviewed in Lemmens and Lindqvist 2019). Completion of DNA replication at the S/G2 transition allows activation of CDK1 and PLK1. Recent evidence implies that the activation of Cyclin A:CDK1 (CCNA:CDK1) complexes promotes the activation of AURKA, which promotes the activation of PLK1, which then promotes the activation of Cyclin B:CDK1 (CCNB:CDK1) complexes (reviewed in Pintard and Archambault 2018, Lemmens and Lindqvist 2019, Moura and Conde 2019). Inhibitory PKMYT1 and WEE1 kinases prevent premature activation of CDK1 complexes (reviewed in Lemmens and Lindqvist 2019). The CDC25 family phosphatases (CDC25A, CDC25B, and CDC25C), activated at G2/M transition, remove the inhibitory phosphorylations and, together with the activating phosphorylation mediated by the CAK complex (reviewed in Lolli and Johnson 2005), enable the full activation of CDK1 complexes (reviewed in Lemmens and Lindqvist 2019, Moura and Conde 2019). CCNA:CDK1 and CCNB:CDK1 complexes phosphorylate a large number of proteins involved in mitosis (M phase) (reviewed in Sefton 2001), including lamins (reviewed in Lemmens and Lindqvist 2019, Liu and Ikegami 2020) and other proteins involved in nuclear envelope breakdown (reviewed in Lindqvist et al. 2009, Lacroix et al. 2022), proteins involved in mitotic spindle formation (reviewed in Hayward et al. 2019, Lacroix et al. 2022), and proteins involved in disassembly of the Golgi apparatus (reviewed in Preisinger and Barr 2005). While CDK1 complexes may exhibit a high level of redundancy in vitro (Bellanger et al. 2007), their substrate specificity in vivo is partially determined by their subcellular localization, with CCNA:CDK1 complexes being mainly nuclear, the CCNB1:CDK1 complex being mainly cytosolic, and the CCNB2:CDK1 complex localizing mainly to the Golgi membrane (Jackman et al. 1995, Hagting et al. 1999, Dravian et al. 2001, reviewed in Yang and Kornbluth 1999). In addition, while CCNA2, CCNB1, and CCNB2 are ubiquitously expressed, CCNA1 is predominantly expressed in the testes and plays an important role in meiosis (reviewed in Chotiner et al. 2019), but it is also implicated in mitosis in specific cell types, such as hematopoietic stem cells (reviewed in Dai et al. 2019). CCNB3 functions exclusively in meiosis (reviewed in Chotiner et al. 2019).
References, PMID: 31712253, 17533373, 35402801, 10395539, 33030403, 15876871, 31469407, 31078132, 18228324, 10354564, 7737117, 11238451, 30736436, 36105360

Part of: G2/M Transition

Steps in order, 35 in all:

Step 1: Formation of Cyclin B:Cdc2 complexes
Inputs: CCNB + CDK1
Outputs: CCNB:CDK1
Takes place in: cytosol
Cyclin-dependent kinases are themselves catalytically inactive due to the fact that their active site is blocked by a portion of the Cdk molecule itself. Binding to their corresponding cyclin partner results in conformational change that partially exposes the active site. The two B-type cyclins localize to different regions within the cell and and are thought to have specific roles as CDK1-activating subunits (see Bellanger et al., 2007). Cyclin B1 is primarily cytoplasmic during interphase and translocates into the nucleus at the onset of mitosis (Jackman et al., 1995; Hagting et al., 1999). Cyclin B2 colocalizes with the Golgi apparatus and contributes to its fragmentation during mitosis (Jackman et al., 1995; Draviam et al., 2001).
Where:
  CCNB = any of CCNB1, CCNB2
  CCNB:CDK1 = complex of CCNB, CDK1
References, PMID: 17533373, 7737117, 1717476, 10395539, 11238451
Follows, from another pathway: FOXM1 stimulates CCNB2 transcription (in Polo-like kinase mediated events)
Followed by: step 2

Step 2: Myt-1 mediated phosphorylation of Cyclin B:Cdc2 complexes
Inputs: ATP + CCNB:CDK1
Outputs: ADP + CCNB:p-T14-CDK1
Takes place in: cytosol
Enzyme or catalyst: PKMYT1, protein serine/threonine kinase activity (EC 2.7.11.-)
PKMYT1 (Myt1), which localizes preferentially to the endoplasmic reticulum and Golgi complex, phosphorylates CDK1 (Cdc2) on threonine 14 (T14) ( Liu et al., 1997). While the CCNA:CDK2 complex is not inactivated by PKMYT1, PKMYT1 significantly reduces histone H1 kinase activity of the CCNA:CDK1 complex as compared with the mock-treated lysate or lysate in which CDK1 was replaced with the Cdc2-AF, a mutant of CDK2 in which T14 and Y15 are replaced with A and F, respectively (Booher et al. 1997). Therefore, it is the CDK subunit and not the cyclin subunit that determines whether a CDK:cyclin complex is recognized and phosphorylated by PKMYT1 (Booher et al. 1997). In the study of Booher et al. both cyclin A (a synonym for CCNA2) and cyclin A1 (CCNA1) complex with CDK2 are mentioned, and it is not clear which CCNA isoform or if both isoforms were used. Because of a wider use and ubiquitous expression of CCNA2, CCNA2 is annotated as a CCNA set member, while CCNA2 is annotated as a set candidate.
In Drosophila intestinal stem cells and enteroblasts, Myt1 depletion promotes ectopic mitoses in a cyclin A:Cdk1-dependent manner, implicating that Myt1-mediated inhibition of cyclin A:Cdk1 is involved in coupling mitotic exit with differentiation in enteroblasts (Willms et al. 2020).
Where:
  CCNB:p-T14-CDK1 = complex of p-T14-CDK1, CCNB
  p-T14-CDK1: with O-phospho-L-threonine at 14
References, PMID: 33207203, 9001210, 9268380
Followed by: step 3

Step 3: Translocation of Cyclin B1:phospho-Cdc2 complexes to the nucleus
Inputs: cytoplasmic Cyclin B1:Cdc2 complexes [cytosol]
Outputs: nuclear Cyclin B1:Cdc2 complexes [nucleoplasm]
During interphase, cyclin B1:Cdc2 shuttles continuously in and out of the nucleus. Cyclin B1:Cdc2 is transported into the nucleus by an unusual mechanism that requires importin b but not importin a or Ran. Dissociation of the cyclin-B1:Cdc2:importin complex in the nucleus requires ATP and involves other yet unidentified nuclear factors (Takizawa et al.,1999).
Where:
  cytoplasmic Cyclin B1:Cdc2 complexes = any of Cyclin B1:phospho-Cdc2 ( Thr 14), CCNB1:p-T14,Y15,T161-CDK1, phospho-cyclin B1(CRS):phosph-Cdc2(Thr 161)
  Cyclin B1:phospho-Cdc2 ( Thr 14) = complex of p-T14-CDK1, CCNB1
  CCNB1:p-T14,Y15,T161-CDK1 = complex of CCNB1, p-T14,Y15,T161-CDK1
  p-T14,Y15,T161-CDK1: with O-phospho-L-threonine at 161, O-phospho-L-threonine at 14, O4'-phospho-L-tyrosine at 15
  phospho-cyclin B1(CRS):phosph-Cdc2(Thr 161) = complex of p-4S-CCNB1, p-T161-CDK1
  p-4S-CCNB1: with O-phospho-L-serine at 126, O-phospho-L-serine at 128, O-phospho-L-serine at 133, O-phospho-L-serine at 147
  p-T161-CDK1: with O-phospho-L-threonine at 161
  nuclear Cyclin B1:Cdc2 complexes = any of CCNB1:p-T14-CDK1, CCNB1:p-T14,Y15,T161-CDK1, p-4S-CCNB1:p-T161-CDK1
  CCNB1:p-T14-CDK1 = complex of p-T14-CDK1, CCNB1
  p-4S-CCNB1:p-T161-CDK1 = complex of p-4S-CCNB1, p-T161-CDK1
References, PMID: 10393926, 9679058, 9670027
Followed by: step 31, step 6, step 4

Step 4: CAK phosphorylates CDK1 bound to CCNB1
Inputs: CCNB1:p-T14-CDK1 + ATP
Outputs: ADP + CCNB1:p-T14,T161-CDK1
Takes place in: nucleoplasm
Enzyme or catalyst: CAK, protein serine/threonine kinase activity (EC 2.7.11.-)
Full activity of most CDKs is dependent on CAK mediated phosphorylation at a conserved residue (Thr161 in CDK1, also known as Cdc2). This modification is thought to improve substrate binding. Cyclin B:Cdc2 complexes have considerably low activity in the absence of CAK mediated phosphorylation (Desai et al 1995). CAK is unable to phosphorylate monomeric CDK1 and only phosphorylates it when it is bound to cyclin A or cyclin B (Merrick et al. 2008). Using two-dimensional gel electrophoresis of protein extracts of cycling human cells, it was shown that in CCNB1:CDK1 complexes, the activating T161 phosphorylation never occurs without T14 phosphorylation, indicating that inhibitory phosphorylation of CDK1 at T14 by PKMYT1 precedes the activating phosphorylation at T161 by the CAK complex, thus preventing premature CCNB1:CDK1 activation (Coulonval et al. 2011).
Where:
  CCNB1:p-T14,T161-CDK1 = complex of p-T14,T161-CDK1, CCNB1
  p-T14,T161-CDK1: with O-phospho-L-threonine at 14, O-phospho-L-threonine at 161
  CAK = complex of CDK7, MNAT1, CCNH
References, PMID: 7799941, 19061641, 21900495
Followed by: step 5, step 16

Step 5: Wee1-mediated phosphorylation of Cyclin B1:phospho-Cdc2 complexes
Inputs: CCNB1:p-T14,T161-CDK1 + ATP
Outputs: CCNB1:p-T14,Y15,T161-CDK1 + ADP
Takes place in: nucleoplasm
Enzyme or catalyst: Wee1, protein tyrosine kinase activity (EC 2.7.10.2)
Inhibited by: p-S-CCNA:p-T161-CDK1
WEE1, a nuclear kinase, phosphorylates cyclin B1:Cdc2 (CCNB1:CDK1) on tyrosine 15 (Y15), inactivating the complex (Parker and Piwnica-Worms 1992, McGowan and Russell 1993, Watanabe et al., 1995). The complex of cyclin B2 and Cdc2 (CCNB2:CDK1) is also phosphorylated on Y15 (Galaktionov and Beach 1991). Two-dimensional gel electrophoresis of protein extracts of cycling human cells has shown that CDK1 triple phosphorylated at T14, Y15, and T161 is the most abundant form of CDK1 that co-immunoprecipitates with CCNA2 or CCNB1, and Y15 phosphorylation of CDK1 was confirmed to be WEE1-dependent (Coulonval et al. 2011).
CCNA:CDK1-mediated phosphorylation of WEE1 inhibiting WEE1 kinase activity and facilitates the activation of CCNB:CDK1 complexes (Deibler and Kirschner 2010).
Where:
  p-S-CCNA:p-T161-CDK1 = any of p-S154-CCNA2:p-T161-CDK1, p-S183-CCNA1:p-T161-CDK1
  p-S154-CCNA2:p-T161-CDK1 = complex of p-S154-CCNA2, p-T161-CDK1
  p-S154-CCNA2: with O-phospho-L-serine at 154
  p-S183-CCNA1:p-T161-CDK1 = complex of p-S183-CCNA1, p-T161-CDK1
  p-S183-CCNA1: with O-phospho-L-serine at 183
References, PMID: 8428596, 1384126, 21900495, 1836978, 20347419, 7743995
Follows, from another pathway: Phosphorylation of Wee1 kinase by Chk1 (in Chk1/Chk2(Cds1) mediated inactivation of Cyclin B:Cdk1 complex)
Followed by: step 31, step 6

Step 6: Translocation of Cyclin B1:phospho-Cdc2 to the cytoplasm
Inputs: CCNB1:p-T14,Y15,T161-CDK1 [nucleoplasm]
Outputs: CCNB1:p-T14,Y15,T161-CDK1 [cytosol]
Positive regulators: XPO1 [nucleoplasm]
During interphase, cyclin B1 shuttles continuously in and out of the nucleus. The cyclin B cytoplasmic retention sequence (CRS), which is responsible for its interphase cytoplasmic localization, functions as a nuclear export sequence (Yang et al., 1998).
References, PMID: 9679058, 9670027
Followed by: step 15

Step 7: Formation of CCNA2:CDK1 complex
Inputs: CCNA2 + CDK1
Outputs: CCNA2:CDK1
Takes place in: cytosol
Cyclin A2 (CCNA2) forms a complex with Cyclin-dependent kinase 1 (CDK1, also known as Cdc2) (Lees and Harlow 1993, Merrick et al. 2008, Joshi et al. 2009, Deibler and Kirschner 2010), resulting in the triggering of CDK1 catalytic activity (Lees and Harlow 1993). Two regions within the conserved cyclin box domain of CCNA2, encompassing amino acid residues 189-241 and 275-320, are involved in binding to CDK1 (Lees and Harlow 1993).
In human cells, it was shown that Cyclin A (CCNA) preferentially binds to CDK2 throughout G1 and S phases, and only starts binding to CDK1 after no more CDK2 is available, despite a ~10-fold greater abundance of CDK1 relative to CDK2 (Merrick et al. 2008). The two antibodies used in the study by Merrick et al. 2008 were raised against CCNA2, but it is not clear whether they distinguish between CCNA1 and CCNA2.
Where:
  CCNA2:CDK1 = complex of CCNA2, CDK1
References, PMID: 8423786, 19056339, 19061641, 20347419
Followed by: step 9

Step 8: Formation of CCNA1:CDK1 complex
Inputs: CCNA1 + CDK1
Outputs: CCNA1:CDK1
Takes place in: cytosol
Cyclin A1 (CCNA1) forms a complex with Cyclin-dependent kinase 1 (CDK1) (Wegiel et al. 2005, Joshi et al. 2009) that is catalytically active (Joshi et al. 2009).
The amino acid sequence of CCNA1 is only 48% identical to that of CCNA2 (Yang et al. 1997). In contrast to CCNA2, which is ubiquitously expressed, CCNA1 shows a restricted pattern of expression, being detectable in testis (Yang et al. 1997) and brain (Yang et al. 1997) by Northern blot analysis, as well as in acute myeloid leukemia (AML) cell lines (Yang et al. 1997, Yang et al. 1999) and in normal CD34+ hematopoietic progenitor cells (Yang et al. 1999).
Where:
  CCNA1:CDK1 = complex of CCNA1, CDK1
References, PMID: 19056339, 9041194, 16007189, 10068680
Followed by: step 9

Step 9: PKMYT1 phosphorylates CCNA:CDK1
Inputs: CCNA:CDK1 + ATP
Outputs: ADP + phospho-Cdc2(Thr 14):Cyclin A
Takes place in: cytosol
Enzyme or catalyst: PKMYT1, protein serine/threonine kinase activity (EC 2.7.11.-)
PKMYT1 (Myt1), which localizes preferentially to the endoplasmic reticulum and Golgi complex, phosphorylates CDK1 (Cdc2) on threonine 14 (T14) ( Liu et al., 1997). While the CCNA:CDK2 complex is not inactivated by PKMYT1, PKMYT1 significantly reduces histone H1 kinase activity of the CCNA:CDK1 complex as compared with the mock-treated lysate or lysate in which CDK1 was replaced with the Cdc2-AF, a mutant of CDK2 in which T14 and Y15 are replaced with A and F, respectively (Booher et al. 1997). Therefore, it is the CDK subunit and not the cyclin subunit that determines whether a CDK:cyclin complex is recognized and phosphorylated by PKMYT1 (Booher et al. 1997). In the study of Booher et al. both cyclin A (a synonym for CCNA2) and cyclin A1 (CCNA1) complex with CDK2 are mentioned, and it is not clear which CCNA isoform or if both isoforms were used. Because of a wider use and ubiquitous expression of CCNA2, CCNA2 is annotated as a CCNA set member, while CCNA2 is annotated as a set candidate.
In Drosophila intestinal stem cells and enteroblasts, Myt1 depletion promotes ectopic mitoses in a cyclin A:Cdk1-dependent manner, implicating that Myt1-mediated inhibition of cyclin A:Cdk1 is involved in coupling mitotic exit with differentiation in enteroblasts (Willms et al. 2020).
Where:
  CCNA:CDK1 = any of CCNA2:CDK1, CCNA1:CDK1
  phospho-Cdc2(Thr 14):Cyclin A = any of CCNA2:p-T14-CDK1, CCNA1:p-T14-CDK1
  CCNA2:p-T14-CDK1 = complex of p-T14-CDK1, CCNA2
  CCNA1:p-T14-CDK1 = complex of p-T14-CDK1, CCNA1
References, PMID: 33207203, 9001210, 9268380
Followed by: step 10

Step 10: Translocation of CCNA:p-T14-CDK1 to the nucleus
Inputs: phospho-Cdc2(Thr 14):Cyclin A [cytosol]
Outputs: Cyclin A:phospho-Cdc2(Thr 14) [nucleoplasm]
CCNA (Cyclin A:Cdc2) complexes translocate to the nucleus and may associate with condensing chromosomes in prophase (Pines and Hunter 1991). Experiments with deletion mutants of chicken CCNA2 expressed in HeLa cells have shown that the nuclear localization of cyclin A correlates on its ability to bind to CDKs (Maridor et al. 1993), which was confirmed with human CCNA2 (Jackman et al. 2002). Neither CDK1 (Kong et al. 2000), nor CDK2 (Jackman et al. 2002), nor cyclin A (Jackman et al. 2002) possess nuclear localization signals (NLSs). Cell fusion assays have demonstrated that cyclin A shuttles between the nucleus and the cytoplasm, and its nuclear localization can be explained by a more rapid nuclear import than export (Jackman et al. 2002). Nuclear import of cyclin A depends on a functional RAN GTPase, while export does not depend on exportin 1 (Jackman et al. 2002). As nuclear localization experiments used CCNA2 constructs, CCNA2 is annotated as a CCNA set member, while CCNA1 is annotated as a set candidate.
Where:
  Cyclin A:phospho-Cdc2(Thr 14) = any of CCNA2:p-T14-CDK1, CCNA1:p-T14-CDK1
References, PMID: 1717476, 8282760, 11907280, 10716937
Followed by: step 11

Step 11: CAK phosphorylates CDK1 bound to CCNA
Inputs: Cyclin A:phospho-Cdc2(Thr 14) + ATP
Outputs: ADP + CCNA:p-T14,T161-CDK1
Takes place in: nucleoplasm
Enzyme or catalyst: CAK, protein serine/threonine kinase activity (EC 2.7.11.-)
Full activity of most CDKs is dependent on CAK mediated phosphorylation at a conserved residue (Thr161 in CDK1, also known as Cdc2). This modification is thought to improve substrate binding. High affinity binding of Cyclin A within the Cyclin A:Cdc2 complex requires this phosphorylation (Desai et al 1995, Merrick et al. 2008). CAK is unable to phosphorylate monomeric CDK1 and only phosphorylates it when it is bound to cyclin A or cyclin B (Merrick et al. 2008). Using two-dimensional gel electrophoresis of protein extracts of cycling human cells, it was shown that CDK1 phosphorylated at both T14 nad T161 can be co-immunoprecipitated with CCNA2 before mitosis (Coulonval et al. 2011).
Where:
  CCNA:p-T14,T161-CDK1 = any of CCNA2:p-T14,T161-CDK1, CCNA1:p-T14,T161-CDK1
  CCNA2:p-T14,T161-CDK1 = complex of p-T14,T161-CDK1, CCNA2
  CCNA1:p-T14,T161-CDK1 = complex of p-T14,T161-CDK1, CCNA1
References, PMID: 7799941, 19061641, 21900495
Followed by: step 12

Step 12: WEE1 phosphorylates CCNA:CDK1
Inputs: ATP + CCNA:p-T14,T161-CDK1
Outputs: ADP + CCNA:p-T14,Y15,T161-CDK1
Takes place in: nucleoplasm
Enzyme or catalyst: Wee1, protein tyrosine kinase activity (EC 2.7.10.2)
WEE1-mediated tyrosine phosphorylation of CDK1 (Cdc2) bound to either CCNA or CCNB was initially discovered using human CDK1, clam cyclin A or cyclin B, and wee1 from Schizosaccharomyces pombe (Parker et al., 1991). The human WEE1 kinase was subsequently shown to phosphorylates CDK1 on tyrosine 15 (Y15), resulting in inactivation of the CCNB1:CDK1 complex (Watanabe et al., 1995). Two-dimensional gel electrophoresis of protein extracts of cycling human cells has shown that CDK1 triple phosphorylated at T14, Y15, and T161 is the most abundant form of CDK1 that co-immunoprecipitates with CCNA2 or CCNB1, and Y15 phosphorylation of CDK1 was confirmed to be WEE1-dependent (Coulonval et al. 2011). WEE1 inhibition in G2 by a tyrosine kinase inhibitor MK-1775 decreases Y15 phosphorylation on CCNA2-bound CDK1 and CDK2 and promotes the activity of CCNA2:CDK complexes (Gheghiani et al. 2017).
Where:
  CCNA:p-T14,Y15,T161-CDK1 = any of CCNA2:p-T14,Y15,T161-CDK1, CCNA1:p-T14,Y15,T161-CDK1
  CCNA2:p-T14,Y15,T161-CDK1 = complex of p-T14,Y15,T161-CDK1, CCNA2
  CCNA1:p-T14,Y15,T161-CDK1 = complex of p-T14,Y15,T161-CDK1, CCNA1
References, PMID: 28591578, 21900495, 7743995
Followed by: step 18

Step 13: Translocation of Cdc25 to the nucleus
Inputs: CDC25 [cytosol]
Outputs: CDC25 [nucleoplasm]
The localization of the Cdc25A, B and C proteins is dynamic involving the shuttling of these proteins between the nucleus and the cytoplasm. Sequences in these proteins mediate both nuclear export and import (Kallstrom et al., 2005; Lindqvist et al., 2004; Graves et al, 2001; Takizawa and Morgan, 2000).
Where:
  CDC25 = any of Cdc25A, Cdc25B, p-S198-CDC25C
  p-S198-CDC25C: with O-phospho-L-serine at 198
References, PMID: 11313932, 15572030, 15456846, 11063929
Follows, from another pathway: Activation of Cdc25C (in Polo-like kinase mediated events)
Followed by: step 18, step 31, step 23, step 14

Step 14: Translocation of Cdc25B to the cytoplasm
Inputs: Cdc25B [nucleoplasm]
Outputs: Cdc25B [cytosol]
Cdc25B shuttles between the nucleus and the cytoplasm. Translocation out of the nucleus involves a nuclear export sequence in the N-terminus of Cdc25B (Lindqvist et al., 2004).
References, PMID: 15456846
Followed by: step 15

Step 15: Dephosphorylation of cytoplasmic Cyclin B1/B2:phospho-Cdc2 (Thr 14, Tyr 15) complexes by CDC25B
Inputs: CCNB1,CCNB2:p-T14,Y15,T161-CDK1 + 2 H2O
Outputs: 2 Pi + CCNB1,CCNB2:p-T161-CDK1
Takes place in: cytosol
Enzyme or catalyst: Cdc25B, phosphoprotein phosphatase activity (EC 3.1.3.55)
Activation of the mitotic cyclinB:Cdc2 (CCNB:CDK1) complexes at mitosis requires the removal of the inhibitory phosphate groups on Cdc2 (CDK1). This dephosphorylation is achieved by the activity of the CDC25 family of phosphatases, which act on both CCNB1 and CCNB2-bound CDK1 (Galaktionov and Beach 1991, Goda et al. 2003, Timofeev et al. 2010). The CDC25 members, CDC25A, CDC25B, and CDC25C are kept inactive during interphase and are activated at the G2/M transition. CCNB:CDK1 complexes appear to participate in the full activation of CDC25 in a process that involves an amplification loop (see Wolfe and Gould, 2004). The initial activation of the CCNB:CDK1 (cyclin B1:Cdc2 and cyclin-B2:Cdc2) complexes occurs in the cytoplasm in prophase (Jackman et al., 2003). CDC25B, which is present at highest concentrations in the cytoplasm at this time, is thought to trigger the activation of CCNB1:CDK1 (Lindqvist et al. 2004; Honda et al., 1993). Active CCNB1:CDK1 then phosphorylates CDC25C (contributing to its PLK1-mediated activation) and stabilizes CDC25A (Strausfeld et al., 1994; Hoffman et al.,1993; Mailand et al, 2002). This creates positive feedback loops that allows CDC25A and CDC25C to dephosphorylate and further activate CDK1. As active CDC25C is nuclear, it presumably predominantly contributes to activation of nuclear CDK1 (Strausfeld et al. 1994, Toyoshima-Morimoto et al. 2002, Bonnet, Coopman et al. 2008, Bonnet Mayonove et al. 2008).
Where:
  CCNB1,CCNB2:p-T14,Y15,T161-CDK1 = any of CCNB1:p-T14,Y15,T161-CDK1, CCNB2:p-T14,Y15,T161-CDK1
  CCNB2:p-T14,Y15,T161-CDK1 = complex of CCNB2, p-T14,Y15,T161-CDK1
  CCNB1,CCNB2:p-T161-CDK1 = any of CCNB1:p-T161-CDK1, CCNB2:p-T161-CDK1
  CCNB1:p-T161-CDK1 = complex of CCNB1, p-T161-CDK1
  CCNB2:p-T161-CDK1 = complex of CCNB2, p-T161-CDK1
References, PMID: 15456846, 8440392, 15107615, 1836978, 10827953, 20360007, 12754270, 12411508, 8119945, 12524548, 8428594, 18604163, 18384749
Follows, from another pathway: Inactivation of Myt1 kinase (in Polo-like kinase mediated events)
Followed by: step 16
Leads on, in another pathway, to: CCNB:CDK1 phosphorylates BORA (in Regulation of PLK1 Activity at G2/M Transition); Phosphorylation of GORASP1, GOLGA2 and RAB1A by CDK1:CCNB (in Golgi Cisternae Pericentriolar Stack Reorganization); CDK1 phosphorylates NUP98 (in Nuclear Pore Complex (NPC) Disassembly); Mitotic phosphorylation-induced dissociation of GTSE1 from microtubule plus ends (in The role of GTSE1 in G2/M progression after G2 checkpoint); CDK1:CCNB phosphorylates NEK9 (in Activation of NIMA Kinases NEK9, NEK6, NEK7)

Step 16: Phosphorylation of Cyclin B1 in the CRS domain
Inputs: CCNB1:p-T161-CDK1 + 4 ATP
Outputs: 4 ADP + Phospho-Cyclin B1 (CRS):phospho-Cdc2(Thr 161)
Takes place in: cytosol
Enzyme or catalyst: CRS kinase, protein serine/threonine kinase activity (EC 2.7.11.-)
At the onset of mitosis, cyclin B is phosphorylated in the CRS sequence which creates a nuclear import signal in the amino terminus. The kinase(s) responsible for this phosphorylation are not yet known (Hagting et al., 1999).
Where:
  Phospho-Cyclin B1 (CRS):phospho-Cdc2(Thr 161) = complex of p-4S-CCNB1, p-T161-CDK1
  CRS kinase = any of CCNB1:p-T161-CDK1, PLK1
References, PMID: 10395539
Follows, from another pathway: FOXM1 stimulates PLK1 transcription (in Polo-like kinase mediated events)
Followed by: step 17

Step 17: Translocation of CRS phosphorylated Cyclin B1:Cdc2 complexes
Inputs: phospho-cyclin B1(CRS):phosph-Cdc2(Thr 161) [cytosol]
Outputs: phospho-Cyclin B1(CRS):phospho-Cdc2 (Thr 161) [nucleoplasm]
The rapid translocation of cyclin B1:Cdc2 from the cytoplasm to the nucleus at the onset of mitosis is a result of an increase in the rate of import and, likely, a decreased rate of export. The increased rate of nuclear import is dependent upon phosphorylation of the CRS which creates a nuclear import signal in the amino terminus of cyclin B1 (Hagting et al, 1999).
Where:
  phospho-Cyclin B1(CRS):phospho-Cdc2 (Thr 161) = complex of p-T161-CDK1, p-4S-CCNB1
References, PMID: 10395539
Followed by: step 31

Step 18: CDC25A dephosphorylates CCNA:CDK1
Inputs: CCNA:p-T14,Y15,T161-CDK1 + 2 H2O
Outputs: 2 Pi + CCNA:p-T161-CDK1
Takes place in: nucleoplasm
Enzyme or catalyst: Cdc25A, phosphoprotein phosphatase activity (EC 3.1.3.55)
Activation of the cyclin A:Cdc2 complexes at mitosis requires the removal of the inhibitory phosphate groups on Cdc2 (CDK1). This dephosphorylation is achieved by the activity of the CDC25A phosphatase (Timofeev et al. 2009). CCNA:CDK1 was reported to suppress the expression of CDC25A to safeguard timely mitotic entry (Ng et al. 2023). CDC25A, CDC25B, and CDC25C are kept inactive during interphase and are activated at the G2/M transition (reviewed in Wolfe and Gould 2004). The peak activity of CDC25A precedes the one of CDC25B. While CDC25A activates both CCNA:CDK1 and CCNB:CDK1 complexes, CDC25B seems to be involved only in activation of CCNB:CDK1 (Timofeev et al. 2009).
Where:
  CCNA:p-T161-CDK1 = any of CCNA2:p-T161-CDK1, CCNA1:p-T161-CDK1
  CCNA2:p-T161-CDK1 = complex of CCNA2, p-T161-CDK1
  CCNA1:p-T161-CDK1 = complex of CCNA1, p-T161-CDK1
References, PMID: 36717077, 15107615, 19192479
Follows, from another pathway: The CDC25A gene transcription is stimulated by MYC and E2F1 and inhibited by the DREAM complex (in Transcription of E2F targets under negative control by DREAM complex); FOXM1 stimulates CDC25A transcription (in Polo-like kinase mediated events)
Followed by: step 32, step 19

Step 19: CDK1 phosphorylates CCNA
Inputs: ATP + CCNA:p-T161-CDK1
Outputs: ADP + p-S-CCNA:p-T161-CDK1
Takes place in: nucleoplasm
Enzyme or catalyst: CCNA:p-T161-CDK1, cyclin-dependent protein serine/threonine kinase activity (active unit: p-T161-CDK1) (EC 2.7.11.22)
CCNA2 contains an evolutionarily conserved consensus CDK1/CDK2 phosphorylation site at serine residue S154 (corresponds to S183 in CCNA1) which was shown to be phosphorylated upon activation of CCNA2:CDK complexes (Yam et al. 2000: recombinant CDK2 was used for in vitro phosphorylation assay) and is used as a readout of activation of CCNA:CDK complexes, including CCNA:CDK1 complexes (Pagliuca et al. 2011, Gheghiani et al. 2017), although S154 phosphorylation is not needed for the catalytic activity of CCNA:CDK complexes per se (Yam et al. 2000).
References, PMID: 28591578, 10652300, 21816347
Followed by: step 25, step 23, step 20, step 22, step 28, step 26, step 24, step 29, step 27

Step 20: CCNA:CDK1 complex translocates to the cytosol
Inputs: p-S-CCNA:p-T161-CDK1 [nucleoplasm]
Outputs: p-S-CCNA:p-T161-CDK1 [cytosol]
Endogenous CCNA2 is exclusively nuclear in S phase but shows both nuclear and cytosolic localization from early G2 (Gheghiani et al. 2017, Silva Cascales et al. 2021). WEE1 activity does not affect the intracellular distribution of CCNA2 (Gheghiani et al. 2017, Silva Cascales et al. 2021). Inhibition of CDK1 and CDK2 catalytic activity does not compromise cytoplasmic accumulation of CCNA2 once initiated (Silva Cascales et al. 2021). CDK1 appears to facilitate the translocation of CCNA2 to the cytosol, while CDK2 has no effect, although both CDK1 and CDK2 co-immunoprecipitate with cytosolic CCNA2 (Silva Cascales et al. 2021). Cytosolic CCNA2 promotes PLK1 activation (Silva Cascales et al. 2021).
References, PMID: 28591578, 33402344
Followed by: step 21
Leads on, in another pathway, to: CCNB:CDK1 phosphorylates BORA (in Regulation of PLK1 Activity at G2/M Transition)

Step 21: CCNA:CDK1 phosphorylates BORA
Inputs: BORA + 9 ATP
Outputs: 9 ADP + p-7S,2T-BORA
Takes place in: cytosol
Enzyme or catalyst: p-S-CCNA:p-T161-CDK1, cyclin-dependent protein serine/threonine kinase activity (active unit: p-T161-CDK1) (EC 2.7.11.22)
By liquid chromatography-tandem mass spectrometry (LC-MS/MS) mapping of in vivo and in vitro (using CCNB1:CDK1 complex) CDK1-dependent phosphorylation sites in human BORA during G2 phase in human cells, nine evolutionarily conserved residues were identified, reported at least once in vivo and once in vitro: T15, S27, S41, T52, S112, S252, S274, S278, and S375 (Thomas et al. 2016). The N-terminal fragment of BORA, consisting of the first 225 amino acids, was found to be sufficient to support PLK1 activation, and, of the CDK1-dependent phospho sites, S41 and S112 were found to be particularly important (Thomas et al. 2016). BORA was not detected in the CCNA2 co-immunoprecipitate 4 hours after release of the double thymidine block, but was detected in the CCNB1 co-immunoprecipitate, although both CCNA2:CDK1 and CCNB1:CDK1 are active at the 4 h mark, implicating CCNB1:CDK1 as the main BORA kinase (Thomas et al. 2016). However, BORA was recovered from the cytosolic CCNA2 co-immunoprecipitate at the start of G2 (Silva Cascales et al. 2021) and was shown to be phosphorylated in vitro by CCNA2:CDK2 complex (Silva Cascales et al. 2021, Tavernier et al. 2021). As CDK1 is critical for in vivo cytosolic localization of CCNA2 at the start of G2 phase, and as cytosolic localization of CCNA2 is critical for BORA-mediated PLK1 activation, it is plausible that CCNA:CDK1 complexes perform the initial phosphorylation of BORA, and that CCNB:CDK1 becomes the predominant BORA kinase later in G2 (Silva Cascales et al. 2021). In Xenopus egg extracts, Ccna:Cdk1 mediates phosphorylation of Bora on a conserved residue S110 (corresponds to S112 in human BORA), which promotes Aurka-mediated phosphorylation of Plx1 (Xenopus Plk1 homologue) (Vigneron et al. 2018). In both Xenopus egg extracts (Vigneron et al. 2018) and cycling human cells (Gheghiani et al. 2017, Silva Cascales et al. 2021) activation of CCNA:CDK1 complexes precedes and stimulates the activation of PLK1, which precedes and stimulates the activation of CCNB:CDK1.
Where:
  p-7S,2T-BORA: with O-phospho-L-threonine at 15, O-phospho-L-serine at 27, O-phospho-L-serine at 41, O-phospho-L-threonine at 52, O-phospho-L-serine at 112, O-phospho-L-serine at 252, O-phospho-L-serine at 274, O-phospho-L-serine at 278, O-phospho-L-serine at 375
References, PMID: 28591578, 27068477, 33402344, 33771996, 29870721
Leads on, in another pathway, to: BORA binds PLK1 and AURKA (in Regulation of PLK1 Activity at G2/M Transition)

Step 22: CCNA:CDK1 phosphorylates HJURP
Inputs: HJURP + 2 ATP
Outputs: 2 ADP + p-S211,S412-HJURP
Takes place in: nucleoplasm
Enzyme or catalyst: p-S-CCNA:p-T161-CDK1, cyclin-dependent protein serine/threonine kinase activity (active unit: p-T161-CDK1) (EC 2.7.11.22)
HJURP (Holliday junction recognition protein), a centromeric protein required for the incorporation of newly synthesized CENPA molecules into nucleosomes at replicated centromeres (Foltz et al. 2009, Dunleavy et al. 2009), was identified as a CCNA:CDK2 target in a high-throughput screen (Dumitru et al. 2017). HJURP was shown to be phosphorylated at G2, at least on two CDK consensus sites, S211 and S412, at a time that correlates with high CDK1 activity, and that it binds to CCNA2, and, to a lesser extent, to CCNB (Stankovic et al. 2017). The interaction with CCNA2 is required for the CDK-mediated inhbition of an untimely recruitment of HJURP to the centromere (Stankovic et al. 2017).
Where:
  p-S211,S412-HJURP: with O-phospho-L-serine at 211, O-phospho-L-serine at 412
References, PMID: 19410545, 19410544, 28017591, 29154753

Step 23: CCNA:CDK1 phosphorylates CDC25B
Inputs: ATP + Cdc25B
Outputs: ADP + p-S-CDC25B
Takes place in: nucleoplasm
Enzyme or catalyst: p-S-CCNA:p-T161-CDK1, cyclin-dependent protein serine/threonine kinase activity (active unit: p-T161-CDK1) (EC 2.7.11.22)
CCNA2:CDK1 complex was reported to phosphorylate CDC25B in late G2, targeting it for proteasome-mediated degradation, which is an important step for G2/M transition (Baldin et al. 1997). While CCNB1:CDK1 and CCNA2:CDK2 can also phosphorylate CDC25B, the phosphorylated residues likely differ for the three CDK2 complexes, based on differences in migration of phosphorylated CDC25B in denaturing polyacrylamide gels, and only CCNA2:CDK1-mediated phosphorylation leads to proteasomal degradation of CDC25B (Baldin et al. 1997). CDC25B (MPIP2) was also reproducibly identified as a target of the CCNA2:CDK1 complex in a high-throughput study (Dumitru et al. 2017).
Where:
  p-S-CDC25B: with O-phospho-L-serine
References, PMID: 29154753, 9407044

Step 24: CCNA:CDK1 phosphorylates WEE1
Inputs: Wee1 + 2 ATP
Outputs: 2 ADP + p-T187,T190-WEE1
Takes place in: nucleoplasm
Enzyme or catalyst: p-S-CCNA:p-T161-CDK1, cyclin-dependent protein serine/threonine kinase activity (active unit: p-T161-CDK1) (EC 2.7.11.22)
CCNA2 binds to WEE1 in G2 (Pagliuca et al. 2011) and the CCNA2:CDK1 complex phosphorylates WEE1 (Deibler and Kirschner 2010, Pagliuca et al. 2011, Dumitru et al. 2017) on threonine residues T187 and T190 (Pagliuca et al. 2011), thus inhibiting WEE1 activity and facilitating the activation of CCNB:CDK1 complexes (Deibler and Kirschner 2010). The CCNA1:CDK1 complex is annotated as a candidate WEE1 kinase.
Where:
  p-T187,T190-WEE1: with O-phospho-L-threonine at 187, O-phospho-L-threonine at 190
References, PMID: 21816347, 29154753, 20347419

Step 25: CCNA:CDK1 phosphorylates MIS18BP1
Inputs: MIS18BP1 + ATP
Outputs: ADP + p-T653-MIS18BP1
Takes place in: nucleoplasm
Enzyme or catalyst: p-S-CCNA:p-T161-CDK1, cyclin-dependent protein serine/threonine kinase activity (active unit: p-T161-CDK1) (EC 2.7.11.22)
MIS18BP1 (also known as M18BP1 or Mis18-binding protein 1), a component of the MIS18 complex that regulates targeting of CENPA to centromeres (Fujita et al. 2007), was reproducibly identified as a CCNA:CDK1 target in a high-throughput screen (Dumitru et al. 2017). In G2, phosphorylation of a consensus CDK site T653 in MIS18BP1, which is dependent on CDK1/CDK2 activity, prevents premature recruitment of MIS18BP1 to the centromeres, while it does not affect the assembly of the MIS18 complex (Stankovic et al. 2017).
Where:
  p-T653-MIS18BP1: with O-phospho-L-threonine at 653
References, PMID: 17199038, 28017591, 29154753

Step 26: CCNA:CDK1 phosphorylates TICRR
Inputs: TICRR + 4 ATP
Outputs: 4 ADP + p-S441,S838,S923,T1260-TICRR
Takes place in: nucleoplasm
Enzyme or catalyst: p-S-CCNA:p-T161-CDK1, cyclin-dependent protein serine/threonine kinase activity (active unit: p-T161-CDK1) (EC 2.7.11.22)
CCNA2 binds to TICRR (also known as treslin or C15ORF42) in G2 (Pagliuca et al. 2011) and the CCNA2:CDK1 complex phosphorylates TICRR on CDK consensus sites S441, S838, S923, and T1260 (Pagliuca et al. 2011). The CCNA1:CDK1 complex is annotated as a candidate TICRR kinase. TICRR has previously been reported to be phosphorylated by the CCNA:CDK2 complex in vitro (Moritani and Ishimi 2013). TICRR is involved in the initiation of DNA replication (Kumagai et al. 2010). CDKs, primarily CDK2 (Kumagai et al. 2011, Sansam et al. 2015), but possibly also CDK1 (Sansam et al. 2015), regulate the length of S phase through TICRR phosphorylation (Kumagai et al. 2011, Sansam et al. 2015). In Drosophila, it was shown that CDK1 is needed for the replication of satellite sequences which occurs late during S phase, or at S/G2 boundary (Farrell et al. 2012).
Where:
  p-S441,S838,S923,T1260-TICRR: with O-phospho-L-serine at 441, O-phospho-L-serine at 838, O-phospho-L-serine at 923, O-phospho-L-threonine at 1260
References, PMID: 23864661, 25737283, 21816347, 22431511, 20116089, 21646402

Step 27: CCNA:CDK1 phosphorylates SGO1
Inputs: ATP [nucleoplasm] + SGO1 [nucleoplasm]
Outputs: p-S-SGO1 [nucleoplasm] + ADP [cytosol]
Enzyme or catalyst: p-S-CCNA:p-T161-CDK1 [nucleoplasm], cyclin-dependent protein serine/threonine kinase activity (active unit: p-T161-CDK1) (EC 2.7.11.22)
SGO1 (also known as SGOL1 or Shugoshin 1), a protein essential for cohesion of sister chromatids and proper seggregation of duplicated chromosomes during mitosis, was found to bind to CCNA2 specifically in G2 as compared with S phase (Pagliuca et al. 2011) and was reproducibly identified as a substrate of CCNA:CDK1 (Dumitru et al. 2017).
SGO1 was shown to be phosphorylated by CDK1 in vivo at an evolutionarily conserved consensus CDK1/2 site T346, and this site was shown to be phosphorylated in vitro by the CCNB1:CDK1 complex, while CCNA:CDK1 complexes were not tested as catalysts (Liu et al. 2013). CDK1-mediated phosphorylation of SGO1 facilitates SGO1-mediated recruitment of PP2A to the cohesin complex, thus preventing premature separation of duplicated chromosomes (Liu et al. 2013).
Where:
  p-S-SGO1: with O-phospho-L-threonine at 346
References, PMID: 23242214, 21816347, 29154753

Step 28: CCNA:CDK1 phosphorylates FZR1
Inputs: FZR1 [nucleoplasm] + ATP [nucleoplasm]
Outputs: p-S151-FZR1 [nucleoplasm] + ADP [cytosol]
Enzyme or catalyst: p-S-CCNA:p-T161-CDK1 [nucleoplasm], cyclin-dependent protein serine/threonine kinase activity (active unit: p-T161-CDK1) (EC 2.7.11.22)
FZR1 (also known as CDH1 or Fizzy-related protein homolog or CDC20-like protein 1 or Cdh1/Hct1 homolog), a substrate-specific adapter for the anaphase promoting complex/cyclosome (APC/C), which is an E3 ubiquitin-protein ligase, was found to bind to CCNA2 specifically in G2 as compared with S phase (Pagliuca et al. 2011) and was reproducibly identified as a substrate of CCNA:CDK1 (Mitra et al. 2006, Dumitru et al. 2017). CCNA:CDK2 and CCNA:CDK1-mediated phosphorylation of FZR1 inhibits premature activation of the APC/C complex during S and G2 phases, respectively (Mitra et al. 2006). As functional studies involved CCNA2, the CCNA1:CDK1 complex is annotated as a candidate.
In developing Drosophila epidermis, where Cyclin A is only required for terminal mitosis (mitosis 16), it was shown that in the absence of Cyclin A:Cdk1-mediated inhibitory phosphorylation of Fzr1, Cyclin B, Cyclin B3, and Cdc25 phosphatases get prematurely degraded, which impairs the entry into terminal mitoses (Dienemann and Sprenger 2004, Reber et al. 2006).
The residue of FZR1 phosphorylated by CCNA:CDK1 has not been identified, but serine 151 (S151) is the only residue that satisfies the criteria of CDK consensus site and evolutionary conservation between human, mouse, and Drosophila (by Reactome curator evaluation), is part of the human mitotic phosphoproteome (Dephoure et al. 2008), and has been reported to be phosphorylated by CCND:CDK4/6 complexes to inhibit theAPC/C function during G1/S transition (The et al. 2015).
CDC20, also a component of the APC/C complex, was reported to be reproducibly phosphorylated by CCNA2:CDK1 complex in a high-throughput study (Dumitru et al. 2017) and was previously reported to be phosphorylated in vitro by the CCNA2:CDK2 (Ohtoshi et al. 2000).
Where:
  p-S151-FZR1: with O-phospho-L-serine at 151
References, PMID: 10679238, 15203007, 16582612, 21816347, 29154753, 16854973, 18669648, 25562820

Step 29: CCNA:CDK1 phosphorylates OBI1
Inputs: OBI1 + ATP
Outputs: ADP + p-S719-OBI1
Takes place in: nucleoplasm
Enzyme or catalyst: p-S-CCNA:p-T161-CDK1, cyclin-dependent protein serine/threonine kinase activity (active unit: p-T161-CDK1) (EC 2.7.11.22)
CCNA2 binds to OBI1 (also known as ORC ubiquitin ligase 1 or RNF219) in G2 (Pagliuca et al. 2011) and the CCNA2:CDK1 complex phosphorylates OBI1 on CDK consensus site T719 (Pagliuca et al. 2011). OBI1 is involved in the regulation of origin firing during DNA replication (Coulombe et al. 2019).
Where:
  p-S719-OBI1: with O-phospho-L-serine at 719
References, PMID: 31160578, 21816347

Step 30: Translocation of active Cdc25C to the nucleus
Inputs: p-S198-CDC25C [cytosol]
Outputs: p-S198-CDC25C [nucleoplasm]
During interphase, CDC25C, phosphorylated on serine residue 216, is associated with 14-3-3 proteins, preventing nuclear import. At the onset of mitosis, dephosphorylation of S216 of Cdc25C and dissociation of 14-3-3, with phosphorylation of CDC25C on S198 by activated PLK1 promotes nuclear import (Takizawa and Morgan 2000, Toyoshima-Morimoto et al. 2002, Bonnet et al. 2008). Activating CDC25C phosphorylation and nuclear translocation may further be enhanced by activated CCNB:CDK1 complexes (Bonnet et al. 2008).
References, PMID: 11897663, 18384749, 11063929
Follows, from another pathway: Activation of Cdc25C (in Polo-like kinase mediated events)
Followed by: step 31

Step 31: Dephosphorylation of nuclear Cyclin B1:phospho-Cdc2 (Thr 14, Tyr15) complexes by Cdc25 phosphatases
Inputs: CCNB1:p-T14,Y15,T161-CDK1 + 2 H2O
Outputs: 2 Pi + CCNB1:p-T161-CDK1
Takes place in: nucleoplasm
Enzyme or catalyst: CDC25, phosphoprotein phosphatase activity (EC 3.1.3.55)
Following its translocation to the nucleus, Cdc25 dephosphorylates and activates nuclear cyclin B1:Cdc2 complexes (Strausfeld et al., 1991).
References, PMID: 1828290
Follows, from another pathway: Inactivation of Wee1 kinase (in Polo-like kinase mediated events); FOXM1 stimulates CDC25A transcription (in Polo-like kinase mediated events)
Followed by: step 32
Leads on, in another pathway, to: CDK1 phosphorylates PHF8 (in Condensation of Prophase Chromosomes); Association of Cyclin B:Cdc2 with Cdc20:APC/C complex (in APC/C:Cdc20 mediated degradation of Cyclin B); Free APC/C phosphorylated by Cyclin B:Cdc2 (in Phosphorylation of the APC/C); CDK1 phosphorylates MASTL (in MASTL Facilitates Mitotic Progression); Phosphorylation of Cdh1 by Cyclin B1:Cdc2 (in Regulation of APC/C activators between G1/S and early anaphase); CDK1 phosphorylates RUNX2 (in Transcriptional regulation by RUNX2); CCNB1:p-T160-CDK1 phosphorylates NUMA1 (in Mitotic Prophase); CDK1 phosphorylates condensin II subunit NCAPD3 (in Condensation of Prophase Chromosomes); CDK1 phosphorylates LPIN (in Depolymerization of the Nuclear Lamina); Phosphorylation of the Emi1 DSGxxS degron by Cyclin B:Cdc2 (in Phosphorylation of Emi1)

Step 32: CCNA:CDK1/2 complexes and CCNB1:CDK1 complexes phosphorylate FOXM1
Inputs: FOXM1 + ATP
Outputs: p-T611-FOXM1 + ADP
Takes place in: nucleoplasm
Enzyme or catalyst: p-CDK1/2:CCNA/p-T161-CDK1:CCNB1, cyclin-dependent protein serine/threonine kinase activity (active unit: CDK1) (EC 2.7.11.22)
In the G2 phase of the cell cycle, cyclin A (CCNA) and B (CCNB)-dependent kinases CDK1 and CDK2 phosphorylate FOXM1 transcription factor, increasing its transcriptional activity. Threonine residue T611 (corresponds to T596 in FOXM1B isoform) was shown to be phosphorylated by both CCNA:CDK1/2 and CCNB:CDK1 complexes and its functional relevance is best establshed (Major et al. 2004, Laoukili et al. 2008, Fu et al. 2008). CCNA:CDK1/2 may also phosphorylate FOXM1 on T600 (Laoukili et al. 2008), while CCNB:CDK1 may phosphorylate it on S693 (S678 in FOXM1B isoform) (Fu et al. 2008). The phosphorylation of FOXM1 threonine residue T611 relieves the N-terminal domain-mediated autoinhibition of FOXM1 transcriptional activity (Laoukili et al. 2008), likely enabling interaction with transcriptional co-activators (Major et al. 2004), and creates a docking site for the Polo-box domain (PBD) of PLK1 (Fu et al. 2008).
Where:
  p-T611-FOXM1: with O-phospho-L-threonine at 611
  p-CDK1/2:CCNA/p-T161-CDK1:CCNB1 = any of CCNA:p-CDK1/2, CCNB1:p-T161-CDK1
  CCNA:p-CDK1/2 = any of CCNA:p-T161-CDK1, CCNA:p-T160-CDK2
  CCNA:p-T160-CDK2 = complex of p-T160-CDK2, CCNA
  p-T160-CDK2: with O-phospho-L-threonine at 160
  CCNA = any of CCNA1, CCNA2
References, PMID: 19160488, 15024056, 18285455
Followed by: step 33
Leads on, in another pathway, to: PLK1 binds FOXM1 (in Polo-like kinase mediated events)

Step 33: PP2A-PPP2R2A dephosphorylates FOXM1
Inputs: p-T611-FOXM1 + H2O
Outputs: FOXM1 + Pi
Takes place in: nucleoplasm
Enzyme or catalyst: PP2A-PPP2R2A, protein serine/threonine phosphatase activity (EC 3.1.3.16)
FOXM1 can bind the regulatory subunit B55-alpha (PPP2R2A) of serine/threonine-protein phosphatase 2A (PP2A). PP2A dephosphorylates FOXM1, preventing its premature activation (Alvarez-Fernandez et al. 2011).
Where:
  PP2A-PPP2R2A = complex of PP2A-subunit A, PP2A-catalytic subunit C, PPP2R2A
  PP2A-subunit A = any of PPP2R1A, PPP2R1B
  PP2A-catalytic subunit C = any of PPP2CA, PPP2CB
References, PMID: 21813648